Cooperation of amphiregulin and insulin-like growth factor-1 inhibits Bax- and Bad-mediated apoptosis via a protein kinase C-dependent pathway in non-small cell lung cancer cells
Cooperation of amphiregulin and insulin-like growth factor-1 inhibits Bax- and Bad-mediated apoptosis via a protein kinase C-dependent pathway in non-small cell lung cancer cells. Amandine Hurbin, et al. J Biol Chem. ;280(20):19757-19767. PMC2685917, Figure 9

A: Signaling pathways activated by IGF1 or AR growth factors used as single agent. IGF1 activates the IGF1 receptor and the PI3K/Akt pathway. AR activates the EGF receptor which is linked to the MAPK/ERK and the PI3K/Akt pathways. Both IGF1 and EGF receptors converge to the inactivation of the pro-apoptotic protein Bad. B: Survival pathway activated by the cooperation of IGF1 and AR growth factors. AR and IGF1, present in the H358 CM, activate both IGF1 and EGF receptors (box) (). This cooperation induces a PKC-dependent survival pathway, independent of MAPK/ERK and PI3K/Akt pathways. This anti-apoptotic pathway leads to Bad phosphorylation on Ser112 and inhibition of conformational change of the pro-apoptotic protein Bax. Inhibitors used are mentioned in blue.

Automatic matches of the figure's words to Homo sapiens gene names (unchecked): IGF1, AR, IGF1R, EGFR, BAD, BAX
